Organism: Pseudomonas aeruginosa PAO1
Location: Cytoplasmic
General function: regulation of transcription, DNA-templated
Specific function: DNA binding, nucleic acid binding

Protein: probable cold-shock protein (PA0961)